A KEGG ortholog group

Pathways:
- Protein processing in endoplasmic reticulum (map04141)

Functional classification:
- KEGG Orthology (KO) > Brite Hierarchies > Protein families: genetic information processing > Ribosome biogenesis
- Ribosome biogenesis > Eukaryotic type > Pre-60S particles > Ribosome quality control proteins

Name of this ortholog: nuclear protein localization protein 4
KEGG ortholog K14015
Symbol: NPLOC4, NPL4

Genes in model organisms:
- Homo sapiens (human): NPLOC4
- Mus musculus (house mouse): Nploc4
- Drosophila melanogaster (fruit fly): Npl4
- Caenorhabditis elegans (nematode): npl-4.1, npl-4.2
- Saccharomyces cerevisiae (budding yeast): NPL4
- Arabidopsis thaliana (thale cress): AT2G47970, NPL41
- Rattus norvegicus (rat): Nploc4
- Danio rerio (zebrafish): nploc4
- Schizosaccharomyces pombe (fission yeast): npl4
- Oryza sativa japonica (Japanese rice): 4325451

Cross-references:
- COG: COG5100
- TC: 3.A.16.1

References:
- Meyer HH et al. Direct binding of ubiquitin conjugates by the mammalian p97 adaptor complexes, p47 and Ufd1-Npl4. EMBO J 21:5645-52 (2002) doi:10.1093/emboj/cdf579
- Bays NW et al. HRD4/NPL4 is required for the proteasomal processing of ubiquitinated ER proteins. Mol Biol Cell 12:4114-28 (2001) doi:10.1091/mbc.12.12.4114
